Organism: Campylobacter jejuni (strain RM1221)

Member: tRNA (guanine-N(7)-)-methyltransferase, gene trmB (CJE1414), UniProt Q5HTI5, EC 2.1.1.33
  guanosine(46) in tRNA + S-adenosyl-L-methionine = N(7)-methylguanosine(46) in tRNA + S-adenosyl-L-homocysteine [RHEA:42708]
  Function: Catalyzes the formation of N(7)-methylguanine at position 46 (m7G46) in tRNA.
  Evidence for the pathway: by sequence model

Pathway: N(7)-methylguanine-tRNA biosynthesis (trna modification) in Campylobacter jejuni (strain RM1221).
